Pathway: hydrogen sulfide biosynthesis
Organism: Aliarcobacter butzleri (strain RM4018) (Arcobacter butzleri)

Class: Sulfur metabolism

Sub-pathway: sulfite from sulfate
Step 1 of 3: Sulfate adenylyltransferase subunit 2, gene cysD (Abu_2174), UniProt A8EWR5, EC 2.7.7.4
  sulfate + ATP + H(+) = adenosine 5'-phosphosulfate + diphosphate [RHEA:18133]
  Evidence for the pathway: by sequence model
Step 1 of 3: Sulfate adenylyltransferase subunit 1, gene cysN (Abu_2175), UniProt A8EWR6, EC 2.7.7.4
  sulfate + ATP + H(+) = adenosine 5'-phosphosulfate + diphosphate [RHEA:18133]
  Evidence for the pathway: by sequence model
